Pathway figure: Two-step model for the pro-apoptotic actions of KCNB1
Paper: Oxidation of KCNB1 K+ channels in central nervous system and beyond. Federico Sesti, et al. World J Biol Chem. 2014 May 26;5(2):85-92. PMC4050120, F1
Automatic matches of the figure's words to Homo sapiens gene names (unchecked): CAMK1D, MAPK13, MAPK11, NOX1, MAP3K5, CAMK1, DUOX2, NOX4, MAPK12, NCF4, CAMK2A, CAMK2B, DUOX1, CYBA, MAPK14, NCF2, CYBB, NOX3, CAMK4, CAMK1G, KCNB1, RAC1, NCF1, NOX5, CAMK2D, CAMK2G

Caption: A two-step model for the pro-apoptotic actions of KCNB1. Upon exposure to oxidants, KCNB1 oligomers are formed. They accumulate in the plasma membrane thereby perturbing the organization of lipid rafts. This results in activation of an apoptotic stimulus mediated by c-Src and downstream, JNK kinases. As result of activation of c-Src and JNK kinases and in part of NADPH-oxidase (Xilong Wu, private communication) which is localized in the plasma membrane, ROS levels increase in the cell. ROS induce a raise in cytosolic Ca2+ and Zn2+ that initiate a phosphorylation-mediated surge of KCNB1 channels that further drives apoptosis. The signaling pathway activated by Zn2+ proceeds through activation of p38 by ASK-1 and independently, of c-Src tyrosine kinases (Zn2+ inhibits the activity of the tyrosine phosphatase PTP epsilon) which phosphorylate KCNB1 at S800 and Y124 thereby allowing interaction with SNARE family protein syntaxin. The Ca2+signaling pathway results in activation of CaMKII kinase which in turn acts to modulate the interaction of KCNB1 with syntaxin. It is not known whether Src and p38 phosphorylation directly act to increase KCNB1 current. ROS: Reactive oxygen species.
